Causal activity model. Organism: Mus musculus.

1. activity of Ccdc40 [PMID 26387594]
   occurs in: motile cilium [PMID 26387594]
   part of: protein localization to cilium (transports or maintains localisation of Drc4; ends in axoneme) [PMID 26387594]

Gene products: Ccdc40, Drc4

Model: mouse-Ccdc40-cilium